A drug

Properties
Formula: C16H24N2O
Exact mass: 260.1889
Mol weight: 260.37

Efficacy
Antiparkinsonian, Dopamine receptor agonist

Targets
DRD2
DRD3
DRD4

Pathways of the targets
Neuroactive ligand-receptor interaction (hsa04080)
Dopaminergic synapse (hsa04728)
Parkinson disease (hsa05012)

Metabolism
Enzyme: CYP1A2

Class
Neuropsychiatric agent
DG01472  Dopamine agonist
DG01468  Dopamine D2-receptor agonist
DG01967  Antiparkinson agent
Metabolizing enzyme substrate
DG01892  CYP1A2 substrate

The drug described above: Ropinirole (USAN/INN)
KEGG drug D08489
Also called: Ropitor (TN)

Classification
Anatomical Therapeutic Chemical (ATC) classification > N NERVOUS SYSTEM > N04 ANTI-PARKINSON DRUGS > N04B DOPAMINERGIC AGENTS > N04BC Dopamine agonists > N04BC04 Ropinirole
Drug groups > Neuropsychiatric agent > DG01472  Dopamine agonist > DG01468  Dopamine D2-receptor agonist > DG00862  Ropinirole
Drug groups > Neuropsychiatric agent > DG01967  Antiparkinson agent > DG00862  Ropinirole
Drug groups > Metabolizing enzyme substrate > DG01892  CYP1A2 substrate > DG00862  Ropinirole
Target-based classification of drugs > G Protein-coupled receptors > Rhodopsin family > Dopamine > DRD2
Target-based classification of drugs > G Protein-coupled receptors > Rhodopsin family > Dopamine > DRD3
Target-based classification of drugs > G Protein-coupled receptors > Rhodopsin family > Dopamine > DRD4
Drug metabolizing enzymes and transporters [br08309.html] > Drug metabolizing enzymes

Comment
Same as: C07564
ATC code: N04BC04
Chemical structure group: DG00862
Product (DG00862): D00784<JP/US>

Cross-references
CAS: 91374-21-9
PubChem: 96025175
LigandBox: D08489
NIKKAJI: J264.965I
